Reaction: H2O + Fetuin glycopeptide I <-> Man3Gal3GlcNAc5NeuAc3 + NH3 + Leu-Asp-Asp-Ser-Arg (SABIO-RK)

Mus musculus: peptide-N4-(N-acetyl-beta-glucosaminyl)asparagine amidase (EC 3.5.1.52).
  H2O + Fetuin glycopeptide I => Man3Gal3GlcNAc5NeuAc3 + NH3 + Leu-Asp-Asp-Ser-Arg; rate law Michaelis-Menten; pH 6.8, 25 °C; concentration(Fetuin glycopeptide I) 2.8e-06 to 0.00014 M, Km(Fetuin glycopeptide I) 0.000114 M, Vmax 1.607e-09 mol s^-1 g^-1